Beta-Cell ablation triggers clock-dependent Beta-cell regeneration
A window in time for β-cell regeneration. Benjamin J. Weidemann, et al. Genes Dev. 2020 Dec 1;34(23-24):1559-1561. PMC7706709, F1

β-Cell ablation triggers clock-dependent β-cell regeneration. In this issue of Genes & Development, administer doxycycline (DOX) to adult transgenic mice, triggering diphtheria toxin (DTA) expression within β cells, causing abrupt β-cell destruction. This is followed by DOX washout, leading to regeneration from progenitor endocrine cells. (Top) RNA profiling across the day/night cycle in DTA-treated mice revealed robust rhythms in circadian and regenerative gene networks within a renewing β-cell population. (Bottom) Unexpectedly, in DTA-ablated mice that were nullizygous for the core clock gene Bmal1, there was abrogation of β-cell regeneration and accumulation of glucagon-producing cells within the islet. These observations reveal a requirement for the circadian transcription factor pathway in islet regeneration following massive β-cell loss.

Automatic matches of the figure's words to Mus musculus gene names (unchecked): Ell, El1, Clock
